Dapl1 mouse PMID:34535743
GO-CAM causal activity model. Organism: Mus musculus.
Gene products: Dapl1

Steps, upstream to downstream:
1. activity of Dapl1 [mutant phenotype: PMID 34535743]
   is causally upstream of or within step 2 (testosterone biosynthetic process) [mutant phenotype: PMID 34535743]

2. testosterone biosynthetic process
   occurs in: Leydig cell [PMID 34535743]

3. activity of Dapl1 [mutant phenotype: PMID 34535743]
   is causally upstream of or within step 4 (testosterone biosynthetic process) [mutant phenotype: PMID 34535743]

4. testosterone biosynthetic process
   occurs in: serum [PMID 34535743]

5. activity of Dapl1 [mutant phenotype: PMID 34535743]
   is causally upstream of or within step 6 (gene expression) [mutant phenotype: PMID 34535743]

6. gene expression
   occurs in: Leydig cell [PMID 34535743]

7. activity of Dapl1 [mutant phenotype: PMID 34535743]
   is causally upstream of or within step 8 (steroid biosynthetic process) [mutant phenotype: PMID 34535743]

8. steroid biosynthetic process
   occurs in: Leydig cell [PMID 34535743]